Complex: Stargazin-AP-2-AP-3a complex
Species: Homo sapiens
Database: CORUM
Synonyms: CACNG2-AP2A1-AP3D1 complex
Functions: regulation of AMPA receptor activity
Purification: coimmunoprecipitation
Reference: PMID 24217640

Subunits (3):
- CACNG2 (calcium voltage-gated channel auxiliary subunit gamma 2): Voltage-dependent calcium channel gamma-2 subunit
- AP3D1 (adaptor related protein complex 3 subunit delta 1): AP-3 complex subunit delta-1
- AP2A1 (adaptor related protein complex 2 subunit alpha 1): AP-2 complex subunit alpha-1
